Tocopherol succinate
KEGG drug D08612
Also called: White-e [veterinary] (TN)

## Properties
Formula: C33H54O5
Exact mass: 530.3971
Mol weight: 530.78

## Efficacy
Supplement (vitamin E)

## Classification
Anatomical Therapeutic Chemical (ATC) classification > A ALIMENTARY TRACT AND METABOLISM > A11 VITAMINS > A11H OTHER PLAIN VITAMIN PREPARATIONS > A11HA Other plain vitamin preparations > A11HA03 Tocopherol (vit E)
Classification of Japanese OTC drugs > Nourishing tonics and health supplements > 41 Vitamin EC based drugs

## Comment
ATC code: A11HA03
Chemical structure group: DG00129
Product (DG00129): D01530<JP> D01735<JP>

## Cross-references
CAS: 17407-37-3
PubChem: 96025296
LigandBox: D08612
J-GLOBAL: J24.825H
